Pathway figure: Chemotaxis pathways of E
Paper: Noise characteristics of the Escherichia coli rotary motor. Diana Clausznitzer, et al. BMC Syst Biol. 2011;5:151-151. PMC3224245, F1

Caption: Chemotaxis pathways of E. coli. The pathway consists of transmembrane chemoreceptors, which constantly undergo molecular transitions between their on (black) and off (white) conformations. Receptors signal to CheA, which subsequently autophosphorylates. The average receptor activity is modulated by ligand binding and unbinding, as well receptors methylation and demethylation. CheA phosphorylates the response regulator CheY, which diffuses through the cell and binds to the rotary motors. Upon CheY-P binding, motors switch from their default state of CCW rotation (i.e. running mode) to CW rotation (i.e. tumbling mode). In addition, CheY-P is dephosphorylated by its phosphatase CheZ. Receptor methylation is catalysed by CheR, which preferentially modifies inactive receptors. Receptor demethylation is catalysed by CheB, which is activated by phosphorylation, and modifies preferentially active receptors.
